# (9Z,11E,13E)-Octadecatrienoic acid
KEGG compound C08315
Also called: (9Z,11E,13E)-9,11,13-Octadecatrienoic acid; alpha-Eleostearic acid

Properties
* Formula: C18H30O2
* Exact mass: 278.2246
* Mol weight: 278.43

Classification
* Lipids > FA  Fatty acyls > FA01 Fatty Acids and Conjugates > FA0103 Unsaturated fatty acids > Polyunsaturated fatty acids

Cross-references
* CAS: 506-23-0
* PubChem: 10513
* ChEBI: 10275
* LIPIDMAPS: LMFA01030147
* KNApSAcK: C00001216
* NIKKAJI: J12.230K
